Phosphorylation-dependent targeting  of CREB to proteasomal degradation by hypoxia
Phosphorylation-dependent targeting of cAMP response element  binding protein to the ubiquitin/proteasome pathway in hypoxia. Cormac T. Taylor, et al. Proc Natl Acad Sci U S A. 2000 Oct 24;97(22):12091-12096. PMC17299, Figure 6

Schematic representation of phosphorylation-dependent targeting of CREB to proteasomal degradation by hypoxia. Hypoxia elicits the rapid depletion of PP1, resulting in decreased dephosphorylation of proteins within the targeting sequence. Resultant hyperphosphorylation of proteins attracts ubiquitination (Ub) through the coordinated activities of E1, E2, and E3. Ubiquitination of targeted peptides leads to degradation via the 26S proteasome. Proteins degraded through this targeting system in hypoxia include transcriptional modulators important in transformation to the hypoxic phenotype.

Possible Homo sapiens genes, matched automatically to the figure's text: CREB3L1, CREB3L3, CREM, ATF2, CREB3, ATF1, CREB1, CREB3L2, CREB5, CREB3L4
